Schematic representation of the putative role of karilysin in TNFA induction by macrophages
A pathogenic trace of Tannerella forsythia – shedding of soluble fully active tumor necrosis factor alpha from the macrophages surface by karilysin. Danuta Bryzek, et al. Mol Oral Microbiol. ;29(6):294-306. PMC4232447, F6

Schematic representation of the putative role of karilysin in TNF-α induction by macrophages. Karilysin is secreted by T. forsythia (1). Kly sheds the membrane form of TNF-α (2), thus generating the soluble and biologically active (3) form of the cytokine (sTNF-α). The released cytokine activates a pro-inflammatory signaling cascade via the autocrine pathway (4), leading to local accumulation of TNF-α and other cytokines (5). Figures were produced using Servier Medical Art.

Candidate Homo sapiens genes, from OCR of the figure and alias matching: IL6, KL, CXCL8
